prostaglandin E2(1-) (Homo sapiens): relations recorded in Recon X
The pairs below are inferred automatically from reactions and complexes. Any citations are for those, not for the pair itself.

prostaglandin E2(1-) is produced from prostaglandin A2 [PMID 234423, 10200320]; prostaglandin B2 [PMID 11447235]; prostaglandin E2 1-glyceryl ester [PMID 11447235]; prostaglandin H2(1-) [PMID 11847219].
prostaglandin E2(1-) is used to produce prostaglandin A2 [PMID 234423, 10200320]; prostaglandin B2 [PMID 11447235]; prostaglandin E2 1-glyceryl ester [PMID 11447235]; prostaglandin F2alpha(1-) [PMID 8740524, 9740676]; prostaglandin H2(1-) [PMID 11847219].
prostaglandin E2(1-) reacts with glycerol [PMID 11447235].